A KEGG ortholog group

Reactions catalysed
* S-Adenosyl-L-methionine + 16-Methoxy-2,3-dihydro-3-hydroxytabersonine <=> S-Adenosyl-L-homocysteine + Desacetoxyvindoline (R04013)

Pathways
* Indole alkaloid biosynthesis (map00901)
* Metabolic pathways (map01100)
* Biosynthesis of secondary metabolites (map01110)

Modules
* Vinblastine biosynthesis, geissoschizine => vinblastine (M00965)

Functional classification
* Enzymes > 2. Transferases > 2.1  Transferring one-carbon groups > 2.1.1  Methyltransferases > 2.1.1.99  this ortholog

Name of this ortholog: 3-hydroxy-16-methoxy-2,3-dihydrotabersonine N-methyltransferase
KEGG ortholog K21896
Symbol: NMT
EC: 2.1.1.99

Cross-references
* GO: 0030768

References
* Liscombe DK et al. Homolog of tocopherol C methyltransferases catalyzes N methylation in anticancer alkaloid biosynthesis. Proc Natl Acad Sci U S A 107:18793-8 (2010) doi:10.1073/pnas.1009003107
